Organism: Homo sapiens

Regulation collected from pathway and interaction resources:
- AR (Androgen receptor) regulates transcription of [this gene product] [HTRIdb; PMID 20610535]
- Binding partners, no direction known: CEP70 [HuRI, IntAct; PMID 25416956, 29892012, 31515488, 32296183]

Intercellular roles and location: intracellular

Target: ZNF366
Identifier: Q8N895
Protein name: Zinc finger protein 366